Pathway figure: Skeletal Muscle Atrophy: Discovery of Mechanisms and Potential Therapies
Paper: PMC6863373
